Pathway figure: Inhibition of ASIC1a-Mediated ERS Improves the Activation of HSCs and Copper Transport Under Copper Load
Paper: Inhibition of ASIC1a-Mediated ERS Improves the Activation of HSCs and Copper Transport Under Copper Load. Lingjin Kong, et al. Front Pharmacol. 2021;12:653272. PMC8201774, F9

Caption: Endoplasmic reticulum stress mediated by ASIC1a through the P38 MAPK signalling pathway contributes to the activation of HSCs and the degradation of ATP7B induced by copper.
